Metabolic signaling to epigenetic transcriptional control in the failing heart
Cardiac Energy Metabolism in Heart Failure. Gary D. Lopaschuk, et al. Circ Res. ;128(10):1487-1513. PMC8136750, F3

Left: Mitochondrial metabolic flux of primary cardiac metabolites, glucose and fatty acids, directly alter NAD+/NADH ratios as well as the Acetyl-CoA pool that signal to the nucleus to impact the epigenetic environment. Additionally, glucose that does not enter oxidative metabolism in the mitochondria can signal through the HBP. Additional metabolic intermediates discussed in the text, βOHB, can also regulate activity of epigenetic regulating enzymes as can single carbon metabolism via folate and SAM. Middle: Metabolites and metabolic pathways regulate the activity and/or substrate availability of epigenetic modifiers of histones (e.g., HDAC, HAT, HDM, HMT) and DNA (e.g., DNMT and TET). Right: A) Histone modifications include inhibitory tri-methylation as well as activating acetylation. B) DNA modifications such as DNA methylation (5mC) at CGI in promoters are associated with gene silencing while CGI demethylation and gene body DNA hydroxymethylation (5hmC) modifications are associated with gene activation. C) Although metabolites are not known to be directly regulated by metabolic intermediates, a number of metabolic genes are regulated by miR and lncRNA expression. Please see references included in the main text for additional details. (Illustration credit: Ben Smith).Abbreviations: α-ketoglutarate (αKG), β-hydroxybutyrate (βOHB), CpG island (CGI), DNA methyltransferase (DNMT), fatty acid oxidation (FAO), hexosamine biosynthetic pathway (HBP), histones (H2A, H2B, H3, H4), histone acetyltransferase (HAT), histone deacetylase (HDAC), histone demethylase (HDM), histone methyltransferase (HMT), long noncoding RNA (lncRNA), microRNA (miR), oxidative phosphorylation (OXPHOS), pyruvate dehydrogenase (PDH) complex, S-adenosylmethionine (SAM), ten-eleven translocation (TET), and tricarboxylic acid (TCA) cycle.
